RPL7AP6 (Homo sapiens): relations recorded in Comparative Toxicogenomics Database
Pathway Commons computed the links between genes from records about chemicals. Many just mean that two genes share a chemical or a treatment in the cited papers.

RPL7AP6 has its expression controlled by NAT10 [PMID 35877022].
RPL7AP6 is affected by bisphenol A [PMID 29718440]; methylparaben [PMID 31745603].